Regulon: L21_leader regulon
Species: Lactococcus lactis subsp. cremoris SK11
Database: RegPrecise 3
Biological process: Ribosome biogenesis
Regulator family: RF00559
Regulog: L21_leader - Streptococcaceae
Regulator type: RNA regulatory element
Size: 3 genes in 1 operons
Method: comparative genomics reconstruction; positions are relative to the first gene's start codon

Regulated operons:
Operon rplU-ysxB-rpmA
  Element: ATAAAGTGCAACCGC... at -112 (score 42.7)
  rplU (LACR_1180): LSU ribosomal protein L21p
  ysxB (LACR_1181): FIG139598: Potential ribosomal protein
  rpmA (LACR_1182): LSU ribosomal protein L27p
